glutathione biosynthesis

Source: MetaCyc pathway diagram

Processes:
1. cys + ATP + glu => γ-L-glutamyl-L-cysteine + ADP + H+ + phosphate
   catalysed by: gamma-glutamylcysteine synthetase; EgtA (inhibited by buthionine sulfoximine); At4g23100 [chloroplast] (needs or is activated by cystamine [chloroplast]) (inhibited by glutathione [chloroplast], buthionine sulfoximine [chloroplast]); GshA (needs or is activated by Mg2+) (inhibited by glutathione, buthionine sulfoximine); glutamate--cysteine ligase (Glutamate--cysteine ligase regulatory subunit, Glutamate--cysteine ligase catalytic subunit) (inhibited by buthionine sulfoximine, cystamine, glutathione); glutamate--cysteine ligase (glutamate--cysteine ligase catalytic subunit, glutamate--cysteine ligase regulatory subunit) (inhibited by glutathione)
2. γ-L-glutamyl-L-cysteine + gly + ATP => H+ + ADP + glutathione + phosphate
   catalysed by: glutathione synthetase (glutathione synthetase small subunit, glutathione synthetase large subunit) (needs or is activated by K+, Mg2+); glutathione synthetase (inhibited by glutathione, ADP, phosphate); GSH-S; GshB (needs or is activated by Mg2+) (inhibited by GSSG, methotrexate, adenosine tetraphosphopyridoxal, p-chloromercuribenzoate, 5,5'-dithio-bis-2-nitrobenzoate)

Identifier: GLUTATHIONESYN-PWY
